CDKL1 (Homo sapiens): relations recorded in Comparative Toxicogenomics Database
Pathway Commons computed the links between genes from records about chemicals. Many just mean that two genes share a chemical or a treatment in the cited papers.

CDKL1 has its expression controlled by NOG [PMID 27188386].
CDKL1 is affected by Acetylglucosamine [PMID 18047607]; FR900359 [PMID 37730182]; benzo[a]pyrene [PMID 27901495, 32234424]; bisphenol A [PMID 29275510, 32156529]; cisplatin [PMID 27392435]; copper(II) sulfate [PMID 19549813]; dorsomorphin [PMID 27188386]; ethylparaben [PMID 37690743]; phenylmercury acetate [PMID 26272509, 27188386]; sunitinib [PMID 31533062]; urethane [PMID 28818685].